A compound

Properties:
  Formula: C20H24N2OS. HCl
  Exact mass: 376.1376
  Mol weight: 376.9433

Name of this compound: Propiomazine hydrochloride
KEGG compound C07384
Also called: Largon

Cross-references:
  CAS: 1240-15-9
  PubChem: 9588
  ChEBI: 8492
  NIKKAJI: J244.830K
